Caption: Interconnected cycle of nutrient overload, redox imbalance, and insulin resistance in the pathogenesis of metabolic disease and type 2 diabetes mellitus. Lifestyle choices and genetic factors lead to persistent nutrient overload, overwhelming metabolic processes and leading to mitochondrial dysfunction and excessive ROS production. Supraphysiologic ROS levels activate inflammatory pathways through myokine/cytokine release and activation of transcription factors. This inflammatory response and damaging ROS molecules lead to an increase in misfolded proteins causing endoplasmic reticulum stress and further shifts in redox balance compounding oxidative distress. This activates stress pathways like JNK and inhibits impairs insulin signaling, reducing the ability of skeletal muscle to maintain nutrient homeostasis, further driving nutrient overload. Solid arrows depict the self-reinforcing cycle, while the dashed arrow indicated external factors that contribute to its initiation and amplification
Paper: Redox Homeostasis in Metabolic Syndrome and Type II Diabetes: Role of Skeletal Muscle and Impact of Gold-Standard Treatments. Mia S. Wilkinson, et al. Int J Mol Sci. 2025 Nov;26(21). PMC12610530, F2
Pathway figure: Interconnected cycle of nutrient overload, redox imbalance, and insulin resistance in the pathogenesis of metabolic disease and type 2 diabetes mellitus
